Wnt/Beta-catenin signaling by miRNAs can be summarized as follows: On the left, miRNAs influence inactive Wnt/Beta-catenin signaling to promote epithelial-to-mesenchymal transition (EMT)
The role of microRNAs in modulating Wnt signaling pathway dynamics and their therapeutic implications in non-small cell lung cancer. Yahui Wang, et al. Discov Oncol. 2026 Dec;17(NA). PMC13035965, F2

Regulation of Wnt/β-catenin signaling by miRNAs can be summarized as follows: On the left, miRNAs influence inactive Wnt/β-catenin signaling to promote epithelial-to-mesenchymal transition (EMT). In the absence of Wnt ligands, β-catenin is phosphorylated by GSK3β within a destruction complex that includes Axin, APC, CKIα, and GSK3β, leading to β-catenin degradation via ubiquitination. Here, miRNAs support EMT by targeting suppressors of Wnt/β-catenin signaling. On the right, miRNAs act on activated Wnt/β-catenin signaling to inhibit EMT. When Wnt ligands bind to receptors, the phosphorylation of β-catenin by GSK3β is blocked, allowing β-catenin to detach from the destruction complex and accumulate in the cytoplasm. Subsequently, β-catenin moves into the nucleus, where it partners with TCF/LEF to activate transcription of Wnt target genes like Twist and Snail, promoting EMT. In this context, miRNAs hinder EMT by targeting various elements of the Wnt/β-catenin signaling pathway

Automatic matches of the figure's words to Homo sapiens gene names (unchecked): SFRP1, MIR3127, MIR544A, GSK3B, STAT3, MIR506, LHX2, YWHAZ, MIR122, CTNNB1, CDH2, ZEB1
